# acyl-CoA (9+3)-desaturase
EC 1.14.19.6
Class: Oxidoreductases > Acting on paired donors, with incorporation or reduction of molecular oxygen > With oxidation of a pair of donors resulting in the reduction of O2 to two molecules of water
Systematic name: acyl-CoA,ferrocytochrome b5:oxygen oxidoreductase (12,13 cis-dehydrogenating)
Also called: oleoyl-CoA 12-desaturase; Delta12 fatty acid desaturase; Delta12(omega6)-desaturase; oleoyl-CoA Delta12 desaturase; Delta12 desaturase; Delta12-desaturase; Delta12-fatty-acid desaturase; acyl-CoA,hydrogen donor:oxygen Delta12-oxidoreductase

Reaction:
(1) oleoyl-CoA + 2 ferrocytochrome b5 + O2 + 2 H+ = linoleoyl-CoA + 2 ferricytochrome b5 + 2 H2O
(2) palmitoleoyl-CoA + 2 ferrocytochrome b5 + O2 + 2 H+ = (9Z,12Z)-hexadeca-9,12-dienoyl-CoA + 2 ferricytochrome b5 + 2 H2O

Reactions in KEGG:
Oleoyl-CoA + 2 Ferrocytochrome b5 + Oxygen + 2 H+ <=> Linoleoyl-CoA + 2 Ferricytochrome b5 + 2 H2O (R11043)
Palmitoleoyl-CoA + 2 Ferrocytochrome b5 + Oxygen + 2 H+ <=> (9Z,12Z)-Hexadeca-9,12-dienoyl-CoA + 2 Ferricytochrome b5 + 2 H2O (R11044)

Substrates:
oleoyl-CoA; ferrocytochrome b5; O2; H+; palmitoleoyl-CoA

Products:
linoleoyl-CoA; ferricytochrome b5; H2O; (9Z,12Z)-hexadeca-9,12-dienoyl-CoA

Pathways:
Biosynthesis of unsaturated fatty acids (map01040)

Comment:
This microsomal enzyme introduces a cis double bond at position 12 of fatty-acyl-CoAs that contain a cis double bond at position 9. When acting on 19:1Delta10 fatty acyl-CoA the enzyme from the pathogenic protozoan Trypanosoma brucei introduces the new double bond at position 13, indicating that the new double bond is introduced three carbons from the existing cis double bond, towards the methyl-end of the fatty acid. Requires cytochrome b5 as the electron donor [4].

Orthologs:
omega-6 fatty acid desaturase / acyl-lipid omega-6 desaturase (Delta-12 desaturase) (FAD2, K10256): Arabidopsis FAD2
bifunctional Delta-12/omega-3 fatty acid desaturase (K22993)

History:
EC 1.14.19.6 created 2008, modified 2015

References:
Borgeson CE et al. Characterization of the delta 12 desaturase in the American cockroach, Periplaneta americana: the nature of the substrate. Biochim Biophys Acta 1047:135-40 (1990) PMID:2248971
Lomascolo A et al. Study of the delta 12-desaturase system of Lipomyces starkeyi. Lipids 31:253-9 (1996) PMID:8900454
Tocher DR et al. Recent advances in the biochemistry and molecular biology of fatty acyl desaturases. Prog Lipid Res 37:73-117 (1998) PMID:9829122
Petrini GA et al. Trypanosoma brucei oleate desaturase may use a cytochrome b5-like domain in another desaturase as an electron donor. Eur J Biochem 271:1079-86 (2004) PMID:15009186
